Pathway figure: Impact of intratumoral microbiota on anti-tumor immune surveillance in gastrointestinal cancers
Paper: Tumor-resident bacteria in gastrointestinal cancers: from regulatory mechanisms to clinical implications. Ying Zhang, et al. Cancer Biol Med. 2026 May 15;23(5). PMC13244313, F2
Automatic matches of the figure's words to Homo sapiens gene names (unchecked): CD4, FOXP3, AHR, ID2, TBX21, TLR5, TCF7, MYD88, TLR4, TIGIT, IDO1, CXCR2, CXCL1, ATF3, APCS

Caption: The impact of intratumoral microbiota on anti-tumor immune surveillance in gastrointestinal cancers. This schematic illustrates the well-established mechanisms by which intratumoral bacteria modulate anti-tumor immunity through direct interaction with host cells (Panels A and B) and highlights critical knowledge gaps requiring further investigation (Panels C and D). A. Microbial metabolites: Specific examples of how intratumoral microbiota regulate anti-tumor immunity through small and macromolecules. a. Small molecules: SCFAs, such as butyrate, enhance the anti-tumor efficacy of cytotoxic T cells by inhibiting HDACs, thereby increasing transcription of immune regulators involved in T-cell differentiation and function. Butyrate also binds GPCRs on cytotoxic T cells and DCs to augment anti-tumor activity and can enhance anti-PD-1 therapy efficacy in CRC by binding to TLR5 and activating NF-κB signaling in CD8+ T cells. Kyn, an indole derivative frequently linked to pathologic processes, binds to and activates AHR, inducing FOXP3 expression in CD4+ regulatory T cells in CRC. Other indole derivatives, such as ILA and IPA, enhance H3K27 acetylation and promote CD8+ effector T-cell function. b. Macromolecule components: LPSs from Gram-negative bacteria activate TLR4 on macrophages and HSCs, triggering the MYD88–IRAK–NF-κB pathway and inducing inflammatory cytokines (TNF-α, IL-1, IL-6, and IL-8). EPSs, synthesized by both Gram-positive and -negative bacteria, interact with CD8+ T cells via binding of phosphorylated EPS structures to lysophosphatidic acid receptors. B. Cell adhesion and invasion: Regulatory mechanisms of intratumoral microbiota in anti-tumor immunity involving direct bacterial adhesion. F. nucleatum adheres to NK cells through the outer membrane protein, Fap2, which binds the inhibitory receptor, TIGIT, thereby suppressing NK cell activity and facilitating tumor immune evasion. F. nucleatum can also invade and persist within macrophages, inducing IDO expression and suppressing lymphocyte proliferation. Although intratumoral F. nucleatum abundance correlates with neutrophils and Tregs, the underlying mechanisms are unknown. Bacterial adhesion to tumor cells indirectly modulates immune surveillance, as follows: F. nucleatum-derived Dps binds ATF3 to upregulate PD-L1 expression; P. anaerobius binds integrin α2β1 and activates NF-κB signaling in CRC cells, inducing CXCL1 secretion and recruitment of CXCR2+ MDSCs; and Clostridium butyricum binds GRP78 on CRC cells and inhibits downstream IL-6-mediated immunosuppression. C and D: Significant gaps remain in understanding the role of intratumoral microbiota in TLS formation and antigen presentation. C. Formation and maturation of TLS: Oral administration of Helicobacter hepaticus induces Tfh cell- and B cell-dependent anti-tumor immune responses, promoting formation of proximal TLSs that suppress colon cancer growth. While gut microbiota, such as Lachnoclostridium, are associated with intratumoral TLS presence in HCC patients, the causal relationships and mechanisms have not been established. D. Microbiota-derived antigen presenting: Intratumoral bacteria represent an important source of tumor antigens. However, the utilization of these non-human tumor antigens to enhance cancer immunotherapy efficacy has not been thoroughly investigated. AHR, aryl hydrocarbon receptor; APCs, antigen-presenting cells; ATF3, activating transcription factor 3; CRC, colorectal cancer; CTLs, cytotoxic T lymphocytes; CXCL1, C-X-C motif chemokine ligand 1; CXCR2, C-X-C motif chemokine receptor 2; DCs, dendritic cells; EPS, exopolysaccharides; FOXP3, Forkhead box P3; GPCRs, G protein-coupled receptors; GRP78, glucose-regulated protein 78; HDACs, class I histone deacetylases; HLA, human leukocyte antigen; HSCs, hepatic stellate cells; IDO, indoleamine 2,3-dioxygenase; ILA, indole-3-lactic acid; IPA, indole-3-propionic acid; Kyn, kynurenine; LPS, lipopolysaccharide; MDSCs, myeloid-derived suppressor cells; Mφs, macrophages; NF-κB, nuclear factor kappa-B; NKs, natural killer cells; PD-1, programmed death-1; PD-L1, programmed death-ligand 1; SCFAs, short-chain fatty acids; Tfh, T follicular helper; TLR5, Toll-like receptor 5; TLRs, Toll-like receptors; TLS, tertiary lymphoid structures; Trp, tryptophan. Figure created using BioRender (www.biorender.com)
